Curated chemical-gene interactions, Comparative Toxicogenomics Database
Organism: Rattus norvegicus

Effects on cell and tissue processes:
- the compound inhibits the reaction [Soman results in increased cell death], in Amygdala, Neurons (PMID 25825357)
- the compound inhibits the reaction [Soman results in increased cell death], in Entorhinal Cortex, Neurons (PMID 25825357)
- the compound inhibits the reaction [Soman results in increased cell death], in Piriform Cortex, Neurons (PMID 25825357)

Compound: N-acetylaspartyl-beta-linked glutamate (MeSH C581974)
